verruculogen synthase
Rhea reaction RHEA:35975

Enzyme classification: EC 1.14.11.38, verruculogen synthase
Equation: fumitremorgin B + 2-oxoglutarate + AH2 + 2 O2 = verruculogen + succinate + A + CO2 + H2O
Participants:
- fumitremorgin B: CHEBI:64531; formula C27H33N3O5, charge 0; SMILES COc1ccc2c3c(n(CC=C(C)C)c2c1)[C@H](C=C(C)C)N1C(=O)[C@@H]2CCCN2C(=O)[C@]1(O)[C@H]3O
- 2-oxoglutarate [2-oxoglutarate(2−)]: CHEBI:16810; formula C5H4O5, charge -2; SMILES O=C([O-])CCC(=O)C(=O)[O-]
- AH2 [hydrogen donor]: CHEBI:17499; formula H2R, charge 0; SMILES [H]*[H]
- 2 x O2 [dioxygen]: CHEBI:15379; formula O2, charge 0; SMILES O=O
- verruculogen: CHEBI:72765; formula C27H33N3O7, charge 0; SMILES COc1ccc2c3c4n(c2c1)[C@@H](C=C(C)C)OOC(C)(C)C[C@@H]4N1C(=O)[C@@H]2CCCN2C(=O)[C@]1(O)[C@H]3O
- succinate [succinate(2−)]: CHEBI:30031; formula C4H4O4, charge -2; SMILES O=C([O-])CCC(=O)[O-]
- A [hydrogen acceptor]: CHEBI:13193; formula R, charge 0; SMILES *
- CO2 [carbon dioxide]: CHEBI:16526; formula CO2, charge 0; SMILES O=C=O
- H2O [water]: CHEBI:15377; formula H2O, charge 0; SMILES O
Reaction SMILES (left to right): [H][C@]1(C=C(C)C)C2=C(C3=C(C=C(OC)C=C3)N2CC=C(C)C)[C@H](O)[C@@]2(O)C(=O)N3CCC[C@@]3([H])C(=O)N12.O=C([O-])CCC(=O)C(=O)[O-].[H]*[H].O=O.O=O>>[H][C@@]12CCCN1C(=O)[C@]1(O)[C@@H](O)/C3=C4/N(C5=CC(OC)=CC=C53)[C@@H](C=C(C)C)OOC(C)(C)C[C@]4([H])N1C2=O.O=C([O-])CCC(=O)[O-].*.O=C=O.[H]O[H]
Status: approved, chemically balanced.
Cross-references: MetaCyc RXN-14407; KEGG R10445

Enzymes curated in Swiss-Prot (3 proteins, 3 organisms):
- Aspergillus fumigatus (Neosartorya fumigata): ftmF, Verruculogen synthase ftmF (B9WZX5; experimental; PMID:19763315)
- Aspergillus fumigatus (strain ATCC MYA-4609 / CBS 101355 / FGSC A1100 / Af293) (Neosartorya fumigata): ftmF, Verruculogen synthase ftmF (Q4WAW9; experimental; PMID:19763315, PMID:31117657)
- Aspergillus fischeri (strain ATCC 1020 / DSM 3700 / CBS 544.65 / FGSC A1164 / JCM 1740 / NRRL 181 / WB 181) (Neosartorya fischeri): ftmF, Verruculogen synthase ftmF (A1DA64; by similarity)

Literature: PMID:19763315, PMID:31117657, PMID:21404415
